Organism: Chlamydomonas reinhardtii (Chlamydomonas smithii)

Sub-pathway: CDP-diacylglycerol from sn-glycerol 3-phosphate
Step 2 of 3: 1-acyl-sn-glycerol-3-phosphate acyltransferase CHLREDRAFT_174358, gene CHLREDRAFT_174358, UniProt A8J0J0, EC 2.3.1.51
  a 1-acyl-sn-glycero-3-phosphate + an acyl-CoA = a 1,2-diacyl-sn-glycero-3-phosphate + CoA [RHEA:19709]
  Location: Membrane; Multi-pass membrane protein
  Evidence for the pathway: by similarity

Pathway: CDP-diacylglycerol biosynthesis (phospholipid metabolism) in Chlamydomonas reinhardtii (Chlamydomonas smithii).
